MNXR193921: reaction in the MetaNetX namespace

Reaction: D-phenylalanyl-[gramicidin-S synthetase] (MNXM11292) + diphosphate (MNXM11) + AMP (MNXM728294) = a gramicidin-S synthetase (MNXM147979) + ATP (MNXM3) + L-phenylalanine (MNXM741664)
Mass and charge balanced.
Compounds:
- D-phenylalanyl-[gramicidin-S synthetase] (MNXM11292; metacycM:D-Phenylalanyl-Acps), C23H35N4O9PS*2, charge 0, SMILES [*]N[C@@H](COP(=O)([O-])OCC(C)(C)[C@@H](O)C(=O)NCCC(=O)NCCSC(=O)[C@H]([NH3+])CC1=CC=CC=C1)C([*])=O
- diphosphate (MNXM11; chebi:33019), HO7P2, charge -3, SMILES [H]OP(=O)([O-])OP(=O)([O-])[O-]
- AMP (MNXM728294; chebi:456215), C10H12N5O7P, charge -2, SMILES NC1=NC=NC2=C1N=CN2[C@@H]1O[C@H](COP(=O)([O-])[O-])[C@@H](O)[C@H]1O
- a gramicidin-S synthetase (MNXM147979; metacycM:Gramicidin-S-synthetases), C14H25N3O8PS*2, charge -1, SMILES [*]N[C@@H](COP(=O)([O-])OCC(C)(C)[C@@H](O)C(=O)NCCC(=O)NCCS)C([*])=O
- ATP (MNXM3; chebi:30616), C10H12N5O13P3, charge -4, SMILES NC1=NC=NC2=C1N=CN2[C@@H]1O[C@H](COP(=O)([O-])OP(=O)([O-])OP(=O)([O-])[O-])[C@@H](O)[C@H]1O
- L-phenylalanine (MNXM741664; chebi:58095), C9H11NO2, charge 0, SMILES [NH3+][C@@H](CC1=CC=CC=C1)C(=O)[O-]

The same reaction in each source database:
- MetaCyc RXN-9676: L-phenylalanine + ATP + a gramicidin-S synthetase => D-phenylalanyl-[gramicidin-S synthetase] + AMP + diphosphate
